SynGO synapse annotation of Syn2
GO-CAM causal activity model. Organism: Rattus norvegicus.
Rationale: Figure 5: Syn 2 is enriched in the synaptic vesicle fraction 24/10/2017 Pim - Authors note; "Proteins with an iTRAQ ratio of more than 2.5 are considered to be significantly enriched in the docked synaptic vesicle fraction." - Based on the known lipid binding domain of the protein, the "extrinsic component of ... membrane" term was chosen.. Experimental description: Result section, First sentence: To isolate docking complexes from RAT brain, we first prepared synaptosomes and subjected them to limited proteolysis to dissociate pre- and postsynaptic membranes
Gene products: Syn2

Annotated activities:
1. activity of Syn2 [cell fractionation, mass spectrometry: PMID 23622064]
   occurs in: extrinsic component of synaptic vesicle membrane (part of cerebral hemisphere) [PMID 23622064]